# DACH2 (dachshund family transcription factor 2)

Organism: Homo sapiens
Source: CollecTRI
Content: signed transcription factor to target gene interactions collected from curated and text-mined resources

Repressed targets (1):
- MYOG (myogenin): SIGNOR; PMID 17075071

Targets with no sign in the literature, counted as activated by default (1):
- HELT (helt bHLH transcription factor): ExTRI; PMID 17075071
